Organism: Mycobacterium tuberculosis (strain ATCC 25618 / H37Rv)

Member: Glycerol-3-phosphate dehydrogenase [NAD(P)+] 1, gene gpsA1 (Rv0564c), UniProt P9WN75, EC 1.1.1.94
  dihydroxyacetone phosphate + NADH + H(+) => sn-glycerol 3-phosphate + NAD(+) [RHEA:11092]
  dihydroxyacetone phosphate + NADPH + H(+) => sn-glycerol 3-phosphate + NADP(+) [RHEA:11096]
  Location: Cytoplasm
  Function: Catalyzes the reduction of the glycolytic intermediate dihydroxyacetone phosphate (DHAP) to sn-glycerol 3-phosphate (G3P), the key precursor for phospholipid synthesis.
  Evidence for the pathway: by sequence model
Member: Glycerol-3-phosphate dehydrogenase [NAD(P)+] 2, gene gpsA2 (Rv2982c), UniProt P9WN77, EC 1.1.1.94
  dihydroxyacetone phosphate + NADH + H(+) => sn-glycerol 3-phosphate + NAD(+) [RHEA:11092]
  dihydroxyacetone phosphate + NADPH + H(+) => sn-glycerol 3-phosphate + NADP(+) [RHEA:11096]
  Location: Cytoplasm
  Evidence for the pathway: by sequence model

Pathway: glycerophospholipid metabolism (membrane lipid metabolism) in Mycobacterium tuberculosis (strain ATCC 25618 / H37Rv).
